Pathway: GMP biosynthesis
Organism: Aspergillus oryzae (strain ATCC 42149 / RIB 40) (Yellow koji mold)

Class: Purine metabolism

Sub-pathway: GMP from XMP (L-Gln route)
Step 1 of 1: GMP synthase [glutamine-hydrolyzing], gene gua1, UniProt Q2UFN0, EC 6.3.5.2
  XMP + L-glutamine + ATP + H2O = GMP + L-glutamate + AMP + diphosphate + 2 H(+) [RHEA:11680]
  Cofactors: Mg(2+)
  Location: Cytoplasm, cytosol
  Function: Catalyzes the conversion of xanthine monophosphate (XMP) to GMP in the presence of glutamine and ATP through an adenyl-XMP intermediate.
  Evidence for the pathway: by similarity
